Dikicioglu2018 - Genome-scale metabolic model of Saccharomyces cerevisiae including comprehensive iron metabolism network (BioModels MODEL1709260000): Tyrosine metabolism
Organism: Saccharomyces cerevisiae S288C
4 reactions and 4 genes.
The model assigns no subsystems; reactions are grouped by the KEGG pathway of their KEGG reaction, so a group may be only a fragment of its pathway.

1. succinate-semialdehyde dehydrogenase (NADP) (r_1023)
   H2O + NADP(+) + succinic semialdehyde => 2 H+ + NADPH + succinate  (cytoplasm)
   Genes: UGA2 [YBR006W]
   Evidence: PMID 11031268
   KEGG R00714

2. tyrosine transaminase (r_1063)
   3-(4-hydroxyphenyl)pyruvate + L-glutamate <=> 2-oxoglutarate + L-tyrosine  (cytoplasm)
   Genes: ARO8 [YGL202W]
   Evidence: PMID 9491082, 9491083
   KEGG R00734

3. tyrosine transaminase (r_2119)
   3-(4-hydroxyphenyl)pyruvate + L-alanine <=> pyruvate + L-tyrosine  (cytoplasm)
   Genes: ARO9 [YHR137W]
   Evidence: PMID 9491082, 9491083
   KEGG R00734

4. tyrosine transaminase (r_1065)
   3-(4-hydroxyphenyl)pyruvate + L-glutamate => 2-oxoglutarate + L-tyrosine  (peroxisome)
   Genes: AAT2 [YLR027C]
   KEGG R00734

Genes: UGA2, ARO8, AAT2, ARO9